Hyperinflammatory Immune Response and COVID-19: A Double Edged Sword
Hyperinflammatory Immune Response and COVID-19: A Double Edged Sword. Li Yin Tan, et al. Front Immunol. 2021;12:742941. PMC8515020, F1

COVID-19 Inflammatory Signaling Pathway. COVID-19 is characterized by delayed intracellular innate immune responses associated with type I and type III IFNs. This allows for rapid virus replication and subsequent PRR-induced abnormal inflammatory response. SARS-CoV-2 invade and activate of various immune cells such as endothelial cells, macrophages, monocytes, dendritic cells, natural killer cells and T-cells. These abnormally activated immune cells stimulate multiple inflammatory pathways producing large amounts of cytokines and chemokines, which results in hyperinflammation and cytokine storm. The formation of cytokine storm reduces further spread of virus in the body but also causes tissues damage, causing acute respiratory distress syndrome (ARDS) and multi-organ failure. Upon entering cells, SARS-COV-2 is recognized by pattern-recognition receptor (toll-like receptor 3), resulting in activation of NLRP3. Simultaneously, the viral invasion causes protein aggregation, calcium influx and ROS formation. These events lead to the initiation of NLRP3 inflammasome. Activated NLRP3 inflammasome stimulates activation of caspase-1, which cleaves Gasdermin D (GSDMD), resulting in pyroptosis of cells. Activated caspase-1 also promotes the secretion of IL-1β, IL-18, which play an important role in pyroptosis procession. HMGB1, a prototypical DAMP activates inflammasome and play an essential role in the inflammatory response in COVID-19 patients. The adaptive immunity kicks off soon after the trigger of innate immune response to control virus infection through antibody-producing B cells, CD4+ T cells and CD8+ T cells. CD4+ T cells are important for virus clearance, while CD8+ T cells provide protection against the virus through multiple cytokines. However, CD4+ and CD8+ T cells are found to be significantly reduced in patients with severe COVID-19.

Candidate Homo sapiens genes, from OCR of the figure and alias matching: TLR3, NLRP3, HMGB1, TLR4, GSDMD, CCL2, CCL3, CCL5, CCL7, CD4, IFNG, TH
